OKP1 (SGD:S000003411)
Organism: Saccharomyces cerevisiae S288C
Type: Gene Ontology causal activity model

Annotated activities:
- OKP1 has no recorded molecular function [no data found: GO_REF:0000015]
- OKP1 acts in attachment of spindle microtubules to kinetochore [mutant phenotype: PMID 19597337]
Other statements:
- OKP1 (located in kinetochore) [direct assay: PMID 10323865]
- OKP1 (part of COMA complex) [direct assay: PMID 14633972]